Candidate Homo sapiens genes, from OCR of the figure and alias matching: ERFE, BMP6, BMP2, TF, HJV, JAK1, JAK2, TFR2, STAT3, SMAD1, SMAD4, HAMP, HFE, TMPRSS6

Caption: Major mechanisms for hepcidin regulation. Serum and tissue iron induce hepcidin transcription via the BMP/SMAD signaling pathway. The cascade is initiated following an increase in transferrin saturation and the secretion of BMP6 from liver sinusoidal endothelial cells; BMP2 is likewise secreted from liver sinusoidal endothelial cells but is less responsive to iron. Diferric transferrin binds to TfR2, while BMP6 and BMP2 bind to type I and II BMP receptors on hepatocytes. These events trigger phosphorylation of regulatory SMAD1/5/8, recruitment of SMAD4, and translocation of the SMAD complex to the nucleus for activating hepcidin transcription upon binding to BMP response elements in the HAMP promoter. Efficient iron signaling to hepcidin requires the BMP co-receptor HJV and the hemochromatosis protein HFE, and is negatively regulated by the transmembrane serine protease matriptase-2 (TMPRSS6). Under conditions of high iron demand for erythropoiesis, the erythropoietic regulator erythroferrone (ERFE) is released from bone marrow erythroblasts and suppresses hepcidin by sequestering BMP6. The inflammatory cytokine IL-6 induces hepcidin transcription via the JAK/STAT3 signaling pathway. The binding of IL-6 triggers dimerization of IL-6 receptors on hepatocytes, which leads to activation of associated JAK1/2 and subsequent phosphorylation of STAT3. Phospho-STAT3 dimerizes and translocates to the nucleus, where it activates hepcidin transcription upon binding to a STAT binding site in the HAMP promoter. Efficient hepcidin induction by the inflammatory pathway requires a threshold of BMP6/SMAD signaling (indicated by the dotted lines). BMP, Bone Morphogenetic Protein; SMAD, Small Mothers Against Decapentaplegic; HFE, high iron (Fe); HJV, hemojuvelin; TfR2, transferrin receptor 2; JAK, Janus kinase; STAT, Signal Transducer and Activator of Transcription.
Paper: Hepcidin Therapeutics. Angeliki Katsarou, et al. Pharmaceuticals (Basel). 2018 Dec;11(4):127. PMC6316648, F3
Pathway figure: Major mechanisms for hepcidin regulation
